Research Progress of Bufalin in the Treatment of Hepatocellular Carcinoma
The Research Progress of Bufalin in the Treatment of Hepatocellular Carcinoma. Han-yu Jiang, et al. Onco Targets Ther. 2022;15:291-298. PMC8957335, F3

Schematic illustration of the mechanism by which bufalin augments sorafenib-induced inhibition of angiogenesis through the mTOR/VEGF signaling pathway in HCC.

Automatic matches of the figure's words to Homo sapiens gene names (unchecked): AKT1, AKT2, AKT3, MTOR, PIK3CA, PIK3CB, PIK3CD, PIK3CG, PIK3R3, PIK3R4, PIK3R5, PIK3R6, PIK3R1, PIK3R2, VEGFA, VEGFB, VEGFC, VEGFD, PGF, KDR, FLT1, FLT4
